microRNA: hsa-miR-329-5p
Species: Mus musculus
Database: miRTarBase
Content: experimentally tested microRNA to target interactions; genes are those of the organism named

Weak evidence from HITS-CLIP聽, PMID 24038734 (1):
P2ry1
